Organism: Homo sapiens
Source: CORUM
Cell line: HeLa cells
Purification: anti tag coimmunoprecipitation
Reference: PMID 12612076

Subunits (2):
- IKBKB (inhibitor of nuclear factor kappa B kinase subunit beta): Inhibitor of nuclear factor kappa-B kinase subunit beta
- IKBKG (inhibitor of nuclear factor kappa B kinase regulatory subunit gamma): NF-kappa-B essential modulator; 4 copies

Complex: IKBKG-IKBKB complex
The tetrameric oligomerization is not required for binding of IKK-gamma to IKK-alpha or IKK-beta.
Functions: canonical NF-kappaB signal transduction
